Regulon: Zur regulon
Organism: Burkholderia vietnamiensis G4
Source: RegPrecise 3
Regulator type: Transcription factor
Regulation mode: repressor
Size: 5 genes in 2 operons
Method: comparative genomics reconstruction; positions are relative to the first gene's start codon
Biological process: Zinc homeostasis
Effector: Zinc ion, (Zn2+)
Regulator family: FUR
Regulator locus tag: Bcep1808_2713
Regulog: Zur - Burkholderia

Regulated operons:
Operon zur-znuA-znuC-znuB
  Site: GGCGAGATACGTTATATCATCGC at -53 (score 6.3)
  zur (Bcep1808_2713): Zinc uptake regulation protein Zur
  znuA (Bcep1808_2714): Zinc ABC transporter, periplasmic-binding protein ZnuA
  znuC (Bcep1808_2715): Zinc ABC transporter, ATP-binding protein ZnuC
  znuB (Bcep1808_2716): Zinc ABC transporter, inner membrane permease protein ZnuB
Operon omr
  Sites: GAAATGATATAACGTATCATCTT at -179 (score 4.9); ACGATGCAACAATATATCGTTTC at -74 (score 5.1)
  omr (Bcep1808_4992): Predicted zinc-related TonB-dependent outer membrane transporter
